Organism: Mus musculus

Ligands in cell-cell communication lists:
1. A0A0R4J001: listed by OmniPath ligrecextra; inhibition
2. B1ASC1: listed by OmniPath ligrecextra; stimulation
3. Cer1 (Cerberus): listed by OmniPath ligrecextra; inhibition
4. Dkk1 (Dickkopf-related protein 1): listed by OmniPath ligrecextra; inhibition; PMID 11448771, 17804805, 22807036
5. Dkk2 (Dickkopf-related protein 2): listed by OmniPath ligrecextra; inhibition
6. Dkk4 (Dickkopf-related protein 4): listed by OmniPath ligrecextra; inhibition
7. Draxin (Draxin): listed by OmniPath ligrecextra; inhibition
8. Frzb (Secreted frizzled-related protein 3): listed by OmniPath ligrecextra; inhibition
9. Igfbp4 (Insulin-like growth factor-binding protein 4): listed by OmniPath ligrecextra; inhibition
10. Notum (Palmitoleoyl-protein carboxylesterase NOTUM): listed by OmniPath ligrecextra; inhibition
11. Porcn (Protein-serine O-palmitoleoyltransferase porcupine): listed by OmniPath ligrecextra; stimulation
12. Rspo2 (R-spondin-2): listed by OmniPath ligrecextra; stimulation
13. Rspo3 (R-spondin-3): listed by OmniPath ligrecextra; stimulation
14. Rspo4 (R-spondin-4): listed by OmniPath ligrecextra; stimulation
15. Serpinf1 (Pigment epithelium-derived factor): listed by OmniPath ligrecextra; inhibition
16. Sfrp1 (Secreted frizzled-related protein 1): listed by OmniPath ligrecextra; inhibition
17. Sfrp2 (Secreted frizzled-related protein 2): listed by OmniPath ligrecextra; inhibition
18. Sfrp4 (Secreted frizzled-related sequence protein 4): listed by OmniPath ligrecextra; inhibition
19. Sost (Sclerostin): listed by OmniPath ligrecextra; inhibition
20. Sostdc1 (Sclerostin domain-containing protein 1): listed by OmniPath ligrecextra; inhibition
21. Wif1 (Wnt inhibitory factor 1): listed by OmniPath ligrecextra; inhibition

Receptor: Wnt9b
Protein name: Protein Wnt-9b